Organism: Streptomyces sp. (strain CL190)

Member: Acetoacetyl CoA synthase NphT7, gene nphT7, UniProt D7URV0, EC 2.3.1.194
  malonyl-CoA + acetyl-CoA + H(+) = acetoacetyl-CoA + CO2 + CoA [RHEA:28250] PMID:20534558
  Location: Cytoplasm
  Evidence for the pathway: experimental (PMID:20534558)

Pathway: (R)-mevalonate biosynthesis (metabolic intermediate biosynthesis) in Streptomyces sp. (strain CL190).
